Estrogen-dependent gene expression (part 1 of 2)

Organism: Homo sapiens
Source: Reactome R-HSA-9018519

Parent pathway: ESR-mediated signaling

Estrogens mediate their transcriptional effects through interaction with the estrogen receptors, ESR1 (also known as ER alpha) and ESR2 (ER beta). ESR1 and ESR2 share overlapping but distinct functions, with ESR1 playing the primary role in transcriptional activation in most cell types (Hah and Krauss, 2014; Haldosén et al, 2014. The receptors function as ligand-dependent dimers and can activate target genes either through direct binding to an estrogen responsive element (ERE) in the target gene promoter, or indirectly through interaction with another DNA-binding protein such as RUNX1, SP1, AP1 or NF-kappa beta (reviewed in Bai and Gust, 2009; Hah and Krause, 2014). Binding of estrogen receptors to the DNA promotes the assembly of higher order transcriptional complexes containing methyltransferases, histone acetyltransferases and other transcriptional activators, which promote transcription by establishing active chromatin marks and by recruiting general transcription factors and RNA polymerase II. ESR1- and estrogen-dependent recruitment of up to hundreds of coregulators has been demonstrated by varied co-immunoprecipitation and proteomic approaches (Kittler et al, 2013; Mohammed et al, 2013; Foulds et al, 2013; Mohammed et al, 2015; Liu et al, 2014; reviewed in Magnani and Lupien, 2014; Arnal, 2017). In some circumstances, ligand-bound receptors can also promote the assembly of a repression complex at a target gene, and in some cases, heterodimers of ESR1 and ESR2 serve as repressors of ESR1-mediated target gene activation (reviewed in Hah and Kraus, 2014; Arnal et al, 2017). Phosphorylation of the estrogen receptor also modulates its activity, and provides cross-talk between nuclear estrogen-dependent signaling and non-genomic estrogen signaling from the plasma membrane (reviewed in Anbalagan and Rowan, 2015; Halodsèn et al, 2014; Schwartz et al, 2016)
A number of recent genome wide studies highlight the breadth of the transcriptional response to estrogen. The number of predicted estrogen-dependent target genes ranges from a couple of hundred (based on microarray studies) to upwards of 10000, based on ChIP-chip or ChIP-seq (Cheung and Kraus, 2010; Kinnis and Kraus, 2008; Lin et al, 2004; Welboren et al, 2009; Ikeda et al, 2015; Lin et al, 2007; Carroll et al, 2006). Many of these predicted sites may not represent transcriptionally productive binding events, however. A study examining ESR1 binding by ChIP-seq in 20 primary breast cancers identified a core of 484 ESR-binding events that were conserved in at least 75% of ER+ tumors, which may represent a more realistic estimate (Ross-Innes et al, 2012). These studies also highlight the long-range effect of estrogen receptor-binding, with distal enhancer or promoter elements regulating the expression of many target genes, often through looping or other higher order chromatin structures (Kittler et al, 2013; reviewed in Dietz and Carroll, 2008; Liu and Cheung, 2014; Magnani and Lupien, 2014). Transcription from a number of estrogen-responsive target genes also appears to be primed by the binding of pioneering transcription factors such as FOXA1, GATA3, PBX1 among others. These factors bind to heterochromatin by virtue of their winged helix domains and promote chromatin opening, allowing subsequent recruitment of other transcription factors (reviewed in Zaret and Carroll, 2011; Fiorito et al, 2013; Arnal et al, 2017; Magnani et al, 2011)
References, PMID: 18301785, 19339991, 23192763, 23684889, 23850489, 21151129, 17510434, 23954741, 24071518, 22056668, 10873660, 27288742, 23810978, 28539435, 19274700, 17013392, 25303530, 20148673, 18377699, 15345050, 25597633

Steps, following the curated links (steps without a link are placed after those that make their inputs), 66 in all:

Reaction 1: FOXA1 and GATA3 bind TFF genes
Trefoil factor family (TFF) 1 and 3 are secreted in mucous epithelia and the nervous system and have been implicated in oncogenesis and metastasis (reviewed in Busch and Dünker, 2015). TFF1 and 3 are estrogen-responsive genes with ESR1-bound promoters/enhancers that are primed for ligand-dependent expression by the binding of 'pioneer' transcription factors, such as FOXA1 and GATA3 (Berry et al, 1989; Shang et al, 2000; Carroll et al, 2005; Laganière et al, 2005; Eeckhoute et al, 2006; Hurtado et al, 2011; Kong et al, 2011; Theodorou et al, 2013; reviewed in Zaret and Carroll, 2011; Augello et al, 2011; Fiorito et al, 2013; Wilson and Giguere, 2008). FOXA factors have a winged helix structure that is thought to bind to closed chromatin structures in a manner analogous to linker histones, displacing linker histones and rendering the DNA more accessible to other transcription factors (reviewed in Zaret and Carroll, 2011). FOXA binding sites tend to be enriched at enhancer elements, characterized by H3K4 mono- and dimethylation and H3K27 acetylation, active histone markers (Heintzman et al, 2009; Creyghton et al, 2010; Theodorou et al, 2013).
Equation: FOXA1 + TFF1, TFF3 gene + GATA3 => TFF1,TFF3 gene:FOXA1:GATA3
Takes place in: nucleoplasm
Where:
  TFF1, TFF3 gene = any of TFF1 gene, TFF3 gene
  TFF1,TFF3 gene:FOXA1:GATA3 = any of TFF1 gene:FOXA1:GATA3, TFF3 gene:FOXA1:GATA3
  TFF1 gene:FOXA1:GATA3 = complex of FOXA1, GATA3, TFF1 gene
  TFF3 gene:FOXA1:GATA3 = complex of TFF3 gene, FOXA1, GATA3
References, PMID: 11136970, 16087863, 23192763, 21151129, 21934649, 16980581, 22056668, 11452016, 18533032, 16009131, 2919170, 26479350, 21878914, 19295514, 21106759, 23172872
Leads to: step 2, step 9

Reaction 2: ESR1 binds to TFF1 gene promoter
TFF1 is an estrogen-responsive gene with an ESR1-bound promoter/enhancer that is primed for ligand-dependent expression by the binding of 'pioneer' transcription factors, such as FOXA1 and GATA3 (Berry et al, 1989; Shang et al, 2000; Carroll et al, 2005; Laganière et al, 2005; Eeckhoute et al, 2006; Hurtado et al, 2011; Theodorou et al, 2013; reviewed in Klinge, 2001; Zaret and Carroll, 2011; Fiorito et al, 2013). Ligand-bound estrogen receptor binds to a functional ERE between -405 and -393 and to a region 10.5 kb upstream of the TFF1 transcription start site (Berry et al, 1989; Sewack and Hansen, 1997; Métivier et al, 2003; Carroll et al, 2005).
Detailed ChIP studies of the TFF1 promoter in synchronized cells after estrogen stimulation reveal an ordered and cyclical recruitment of co-activators, chromatin remodellers and general transcriptional machinery that modify the epigenetic and chromatin environment to regulate transcriptional activity (Metivier et al, 2003; Metivier et al, 2008; Kangaspeska et al, 2008). Three phases are observed after estrogen stimulation of blocked cells, including an initial unproductive cycle followed by two transcriptionally productive cycles. These are marked by the combinatorial recruitment of different subsets of proteins and cyclical alterations to the methylation and acetylation status of the promoter (Metivier et al, 2003; Metivier et al, 2008; Kangaspeska et al, 2008; reviewed in Reid et al, 2009).
Equation: TFF1 gene:FOXA1:GATA3 + ESR1 dimer:estrogen => ESR1:estrogen:TFF1 gene:FOXA1:GATA3
Takes place in: nucleoplasm
Where:
  ESR1 dimer:estrogen = complex of 2 ESR1, 2 Estrogens
  Estrogens = any of E1, EST17b, estriol, estetrol
  E1 = estrone
  EST17b = 17beta-estradiol
  ESR1:estrogen:TFF1 gene:FOXA1:GATA3 = complex of TFF1 gene:FOXA1:GATA3, ESR1 dimer:estrogen
References, PMID: 11136970, 14675539, 9388265, 16087863, 23192763, 16980581, 22056668, 11452016, 18805503, 2919170, 17013392, 23172872, 18322535
Leads to: step 3

Reaction 3: DDX5 binds ESR1:estrogen:TFF1 gene promoter
DDX5, also known as p68, is a putative RNA helicase that is implicated in estrogen-responsive signaling (Métivier et al, 2003; Métivier et al, 2004; Wortham et al, 2009; reviewed in Caretti et al, 2007; Arnal et al, 2017). DDX5 is recruited to the TFF1 promoter early during transcriptional activation and modulates the activity of the AF1 activator region of the estrogen receptor (Métivier et al, 2001; Métivier et al, 2003, Métivier et al, 2004).
Equation: ESR1:estrogen:TFF1 gene:FOXA1:GATA3 + DDX5 => ESR1:estrogen:TFF1 gene:FOXA1:GATA3:DDX5
Takes place in: nucleoplasm
Where:
  ESR1:estrogen:TFF1 gene:FOXA1:GATA3:DDX5 = complex of ESR1:estrogen:TFF1 gene:FOXA1:GATA3, DDX5
References, PMID: 14675539, 11682626, 28539435, 19718048, 17495528, 15343269
Leads to: step 6, step 4

Reaction 4: TBP and TFIIA bind TATA box on ESR1:estrogen bound TFF1 gene promoter
TFIIA and TBP are recruited to the TFF1 promoter early during transcriptional activation and are often found at the promoter with DDX5 (Métivier et al, 2003; reviewed in Caretti et al, 2007).
Equation: TFIIA + TBP + ESR1:estrogen:TFF1 gene:FOXA1:GATA3:DDX5 => TBP:TFIIA:DDX5:ESR1:estrogen:TFF1 gene:FOXA1:GATA3
Takes place in: nucleoplasm
Where:
  TFIIA = complex of GTF2A1(1-274), GTF2A1(275-376), GTF2A2
  TBP:TFIIA:DDX5:ESR1:estrogen:TFF1 gene:FOXA1:GATA3 = complex of TFIIA, TBP, ESR1:estrogen:TFF1 gene:FOXA1:GATA3:DDX5
References, PMID: 14675539, 17495528

Reaction 5: CARM1 binds TBP:TFIIA:DDX5:ESR1:estrogen:TFF1 gene
CARM1 is an H3 R17 methyltransferase that is recruited to the TFF promoter where, in conjunction with acetyltransferases, it establishes transcriptionally active chromatin (Métivier et al, 2003; Chen et al, 2000; Daujat et al, 2002). PRMT1 is an alternate arginine methyltransferase with activity toward H4 R3 that acts at the TFF enhancer, however CARM1 and PRMT1 are never found simultaneously at the TFF1 gene (Métivier et al, 2003; reviewed in Xu et al, 2003; Arnal et al, 2017).Note that in this diagram, methylation of H3 R17 is not depicted.
Equation: CARM1 + TBP:TFIIA:DDX5:ESR1:estrogen:TFF1 gene:FOXA1:GATA3 => CARM1:TBP:TFIIA:DDX5:ESR1:estrogen:TFF1 gene:FOXA1:GATA3
Takes place in: nucleoplasm
Where:
  CARM1:TBP:TFIIA:DDX5:ESR1:estrogen:TFF1 gene:FOXA1:GATA3 = complex of CARM1, TBP:TFIIA:DDX5:ESR1:estrogen:TFF1 gene:FOXA1:GATA3
References, PMID: 11010967, 14675539, 12498683, 14631847
Leads to: step 7

Reaction 6: PRMT1 binds TBP:TFIIA:DDX5:ESR1:estrogen:TFF1 gene
PRMT1 is an H4 R3 methyltransferase that is recruited to the TFF promoter where, in conjunction with acetyltransferases, it establishes transcriptionally active chromatin (Métivier et al, 2003. CARM1 is an alternate arginine methyltransferase with activity toward H3 R17 that acts at the TFF enhancer, however CARM1 and PRMT1 are never found simultaneously at the TFF1 gene (Métivier et al, 2003; reviewed in Xu et al, 2003; Arnal et al, 2017).Note that in this diagram, methylation of H4 R3 is not depicted.
Equation: PRMT1 + TBP:TFIIA:DDX5:ESR1:estrogen:TFF1 gene:FOXA1:GATA3 => ESR1:estrogen:TFF1 gene:DDX5:TBP:TFIIA:PRMT1:FOXA1:GATA3
Takes place in: nucleoplasm
Where:
  ESR1:estrogen:TFF1 gene:DDX5:TBP:TFIIA:PRMT1:FOXA1:GATA3 = complex of PRMT1, TBP:TFIIA:DDX5:ESR1:estrogen:TFF1 gene:FOXA1:GATA3
References, PMID: 14675539, 28539435, 14631847
Leads to: step 7

Reaction 7: Histone acetyltransferases are recruited to the TFF1 gene
Estrogen-dependent expression of TFF1 depends on the recruitment of histone acetyltransferases such as KAT5, EP300, CITED1 and KAT2B, as well as coactivators such as NCOA1 and NCOA3 (Métivier et al, 2003; reviewed in Arnal et al, 2017). ChIP analysis suggests that NCOA1 and NCOA3 do not co-occupy the TFF1 promoter, but may be differentially recruited under different conditions (Métivier et al, 2003). Note that the acetyltransferase activity of these HATs is not depicted in this diagram.
Equation: histone acetyltransferases + ESR1:estrogen:TFF1 gene:FOXA1:GATA3:DDX5:TBP:TFIIA:CARM1,PRMT1 => ESR1:estrogen:TFF1gene:FOXA1:GATA3:DDX5:TBP:TFIIA:CARM1,PRMT1:HATs
Takes place in: nucleoplasm
Where:
  histone acetyltransferases = any of NCOA1,NCOA3, KAT5, CITED1, EP300, KAT2B
  NCOA1,NCOA3 = any of NCOA1, NCOA3
  ESR1:estrogen:TFF1 gene:FOXA1:GATA3:DDX5:TBP:TFIIA:CARM1,PRMT1 = any of CARM1:TBP:TFIIA:DDX5:ESR1:estrogen:TFF1 gene:FOXA1:GATA3, ESR1:estrogen:TFF1 gene:DDX5:TBP:TFIIA:PRMT1:FOXA1:GATA3
  ESR1:estrogen:TFF1gene:FOXA1:GATA3:DDX5:TBP:TFIIA:CARM1,PRMT1:HATs = complex of histone acetyltransferases, ESR1:estrogen:TFF1 gene:FOXA1:GATA3:DDX5:TBP:TFIIA:CARM1,PRMT1
References, PMID: 14675539, 28539435
Leads to: step 8

Reaction 8: Estrogen-responsive TFF1 gene expression
Estrogen-dependent TFF1 expression is promoted by the formation of FOXA1- and GATA3-dependent chromatin loops. (Laganière et al, 2005; Theodorou et al, 2013; reviewed in Zaret and Carroll, 2011).Interaction of ligand-bound ESR1 with the enhancer promotes recruitment of histone acetyltransferases and methyltransferases, which establish transcriptionally active chromatin structures and facilitate recruitment of RNA polymerase II (Métivier et al, 2003; reviewed in Xu et al, 2003, Arnal et al, 2017).
Equation: TFF1 gene [nucleoplasm] => TFF1 [extracellular region]
Activators (+): ESR1:estrogen:TFF1gene:FOXA1:GATA3:DDX5:TBP:TFIIA:CARM1,PRMT1:HATs [nucleoplasm]
References, PMID: 14675539, 16087863, 16009131, 28539435, 23172872, 22056668, 14631847

Reaction 9: ESR1:ESTG and EP300 are recruited to TFF3 promoter
TFF3 is an estrogen-responsive gene whose expression is primed prior to estrogen receptor binding by the formation of FOXA1- and GATA3-dependent chromatin loops. Interaction of ligand-bound ESR1 with the enhancer promotes recruitment of EP300 and other chromatin modifiying enzymes, and stimulates the deposition of active chromatin marks like H3K4 methylation and H3K27 acteylation (Laganière et al, 2005; Theodorou et al, 2013; reviewed in Zaret and Carroll, 2011)
Equation: ESR1 dimer:ESTG + EP300 + TFF3 gene:FOXA1:GATA3 => TFF3 gene:FOXA1:GATA3:ESR1:ESTG:EP300
Takes place in: nucleoplasm
Where:
  ESR1 dimer:ESTG = complex of ESR1 homodimer, 2 ESTG
  ESR1 homodimer = complex of 2 ESR1
  ESTG = estrogen
  TFF3 gene:FOXA1:GATA3:ESR1:ESTG:EP300 = complex of ESR1 dimer:ESTG, EP300, TFF3 gene:FOXA1:GATA3
References, PMID: 16087863, 23172872, 22056668
Follows, from another pathway: ESR dimerizes (in ESR-mediated signaling)
Leads to: step 10

Reaction 10: Estrogen-responsive TFF3 gene expression
Estrogen-dependent TFF3 expression is promoted by the formation of FOXA1- and GATA3-dependent chromatin loops. Interaction of ligand-bound ESR1 with the enhancer promotes recruitment of EP300 and other chromatin modifying enzymes, and stimulates the deposition of active chromatin marks like H3K4 methylation and H3K27 acteylation (Laganière et al, 2005; Theodorou et al, 2013; reviewed in Zaret and Carroll, 2011)
Equation: TFF3 gene [nucleoplasm] => TFF3 [extracellular region]
Activators (+): TFF3 gene:FOXA1:GATA3:ESR1:ESTG:EP300 [nucleoplasm] (active unit: FOXA1:GATA3:ESR1:ESTG:EP300)
References, PMID: 23192763, 23172872, 22056668

Reaction 11: ESR1:ESTG and KDM4B bind H3K9me3 target gene enhancers
Transcriptional induction of a number of estrogen-responsive genes, including MYC, MYB, GREB1 and KDM4B itself, is dependent on KDM4B-dependent H3K9 promoter/enhancer demethylation. KDM4B interacts with ESR1 and is recruited to estrogen-responsive target gene promoters or enhancers in an estrogen-dependent manner (Kawazu et al, 2011; Gaughan et al, 2013). Depletion of KDM4B in T47D and MCF7 breast cancer cell lines abrogates the proliferative response to estrogen, consistent with its role in driving expression of estrogen-dependent cell cycle regulators like MYC and CCND1 (Kawazu et al, 2011; Yang et al, 2010). KDM4B additionally interacts with the transcriptional activator SMARCA4, and depletion of KDM4B compromises the recruitment of RNA polymerase II to the MYB promoter in T47D cells (Kawazu et al, 2011). KDM4B is highly expressed in ER alpha-positive breast cancer and prostate cancer (Gaughan et al, 2013; Coffey et al, 2013). KDM4B may also promote estrogen-responsive signaling by interacting with GATA3 and binding to the enhancers of ESR1and FOXA1 genes (Gaughan et al, 2013).
Equation: ESR1 dimer:ESTG + KDM4B + KDM4B-regulated genes:H3K9me3 nucleosome => KDM4B-regulated genes:H3K9me3 nucleosome:ESR1:ESTG:KDM4B
Takes place in: nucleoplasm
Where:
  KDM4B-regulated genes:H3K9me3 nucleosome = complex of Nucleosome with H3K9me3, KDM4B-regulated estrogen-responsive genes
  Nucleosome with H3K9me3 = complex of 2 HIST1H4 (H4C1), 2 Histone H2B, 2 Histone H2A, 2 H3K9me3
  Histone H2B = any of HIST1H2BK, HIST3H2BB, HIST1H2BA (H2BC1), HIST1H2BC (H2BC4), HIST1H2BD (H2BC5), HIST1H2BL, HIST1H2BN, HIST1H2BM, HIST1H2BB (H2BC3), HIST1H2BH (H2BC9), HIST1H2BO, HIST2H2BE, HIST1H2BJ, H2BFS (H2BC12L)
  Histone H2A = any of Histone H2A-Bbd (H2AB1), HIST1H2AB (H2AC4), HIST1H2AJ, HIST1H2AD (H2AC7), HIST1H2AC (H2AC6), HIST2H2AA3, HIST2H2AC, H2AFJ (H2AJ), H2AFV (H2AZ2), H2AFX (H2AX)
  H3K9me3 = any of Me3K10-HIST1H3A (H3C1), Me3K10-HIST2H3A (H3C15), Me3K-10-H3F3A (H3-3A)
  Me3K10-HIST1H3A (H3C1): with N6,N6,N6-trimethyl-L-lysine at 10
  Me3K10-HIST2H3A (H3C15): with N6,N6,N6-trimethyl-L-lysine at 10
  Me3K-10-H3F3A (H3-3A): with N6,N6,N6-trimethyl-L-lysine at 10
  KDM4B-regulated estrogen-responsive genes = any of CCND1 gene, MYB gene, MYC gene, GREB1 gene, KDM4B gene
  KDM4B-regulated genes:H3K9me3 nucleosome:ESR1:ESTG:KDM4B = complex of ESR1 dimer:ESTG, KDM4B, KDM4B-regulated genes:H3K9me3 nucleosome
References, PMID: 23435229, 23723241, 21445275, 20682797
Follows, from another pathway: ESR dimerizes (in ESR-mediated signaling)
Leads to: step 12

Reaction 12: KDM4B demethylates H3K9me3 on estrogen-responsive target enhancers
KDM4B (also known as JMJD2B) is an H3 K9 demethylase that is recruited to estrogen-responsive enhancers through interaction with ESR1 (Kawazu et al, 2011; Gaughan et al, 2013). KDM4B promotes target gene activation in the presence of estrogen by removing the repressive H3K9 methylation mark, and KDM4B has been shown to interact with the SWI/SNF-B complex component SMARCA4 and to promote recruitment of RNA polymerase II (Kawazu et al, 2011; Gaughan et al, 2013).
Equation: KDM4B-regulated genes:H3K9me3 nucleosome:ESR1:ESTG:KDM4B => KDM4B + KDM4B-regulated genes:nucleosome:ESR1:ESTG
Takes place in: nucleoplasm
Catalysed by: KDM4B-regulated genes:H3K9me3 nucleosome:ESR1:ESTG:KDM4B, histone H3K9 demethylase activity (active unit: KDM4B) (EC 1.14.11.66, 1.14.11.65)
Where:
  KDM4B-regulated genes:nucleosome:ESR1:ESTG = complex of Nucleosome (Deacetylated), ESR1 dimer:ESTG, KDM4B-regulated estrogen-responsive genes
  Nucleosome (Deacetylated) = complex of 2 HIST1H4 (H4C1), 2 Histone H2B, 2 Histone H2A, 2 Histone H3
  Histone H3 = any of HIST1H3A (H3C1), HIST2H3A (H3C15), H3F3A (H3-3A)
References, PMID: 23723241, 21445275
Leads to: step 13, step 20

Reaction 13: NR5A2, ZNF217 and NCOA3 bind GREB1 promoter
GREB1 (growth regulation by estrogen in breast cancer 1) is an estrogen-responsive gene that contains three EREs located 1.6, 9.5 and 21.2 kb upstream of the transcriptional start site (Ghosh et al 2000; Lin et al, 2004; Rae et al, 2005; Deschenes et al, 2007; Sun et al, 2007). By ChIP, all three EREs are bound by ESR1 and the transcriptional co-activator NCOA3 (also known as SRC3). Although this binding occurs even in the absence of estradiol treatment, binding is enhanced after estrogen stimulation (Sun et al, 2007). Estrogen-dependent GREB1 expression also depends on removal of the repressive H3K9 methlyation mark by KDM4B (Kawazu et al, 2011; Gaughan et al, 2013). Estrogen stimulation increases the occupancy of RNA polymerase II at the GREB1 gene and may promote transcription through the formation of chromatin loops. Estrogen stimulation also increases the level of H4 acetylation at the promoter (Sun et al, 2007; Deschenes et al, 2007). In addition to ESR1 and NCOA3, Kruppel-like finger (KLF) protein ZNF217 has also been shown to bind to ESR1 and enhance recruitment to GREB1 EREs. ZNF217 overexpression is associated with anchorage independent growth in MCF7 cell lines (Nguyen et al, 2014). Although both NCOA3 and ZNF217 have been shown to interact with the GREB1 EREs, no study has examined co-occupancy of the GREB1 enhancer by these two regulators.
Equation: GREB1 gene:nucleosome:ESR1:ESTG + NCOA3 + ZNF217 + NR5A2 => GREB1 gene:nucleosome:ESR1:ESTG:ZNF217:NCOA3:NR5A2
Takes place in: nucleoplasm
Where:
  GREB1 gene:nucleosome:ESR1:ESTG = complex of Nucleosome (Deacetylated), ESR1 dimer:ESTG, GREB1 gene
  GREB1 gene:nucleosome:ESR1:ESTG:ZNF217:NCOA3:NR5A2 = complex of GREB1 gene:nucleosome:ESR1:ESTG, NCOA3, ZNF217, NR5A2
References, PMID: 17666587, 17463000, 11103799, 15986123, 23723241, 21445275, 24973012, 15345050
Leads to: step 14

Reaction 14: Estrogen-responsive GREB1 gene transcription
GREB1 is transcribed in response to estrogen stimulation in a manner that depends on NCOA3, ZNF217 and KDM4B (Ghosh et al, 2000; Rae et al, 2005; Sun et al, 2007; Kawazu et al, 2011; Nguyen et al, 2014). Estrogen-responsive transcription is directed by three EREs at -21.2, -9.5 and -1.6kb relative to the transcription start site and may be facilitated by the formation of chromatin loops (Lin et al, 2004; Sun et al, 2007; Deschenes et al, 2007; Lin et al, 2007).
Equation: GREB1 gene [nucleoplasm] => GREB1 mRNA [cytosol]
Activators (+): GREB1 gene:nucleosome:ESR1:ESTG:ZNF217:NCOA3:NR5A2 [nucleoplasm] (active unit: ESR1 dimer:ESTG)
References, PMID: 17666587, 17463000, 11103799, 15986123, 17510434, 21445275, 24973012, 15345050
Leads to: step 19, step 17, step 15, step 18, step 16

Reaction 15: miR-26A and B bind to the 3'UTR of the GREB1 mRNA
Translation of GREB1 mRNA is negatively regulated by mIR-26A and B, which bind directly to the 3'UTR. mIR-26A and B are both downregulated in the presence of estrogen in a manner that depends on estrogen-stimulated MYC gene expression. Of the nine identified estrogen-responsive, mIR-26 regulated genes, GREB1, CHD1 and KPNA2 are the only three that contribute to the proliferative response to estrogen (Tan et al, 2014).
Equation: GREB1 mRNA + miR-26 RISC => GREB1 mRNA:miR-26 RISC
Takes place in: cytosol
Where:
  miR-26 RISC = any of miR-26A RISC, miR-26B RISC
  miR-26A RISC = any of miR-26A Endonucleolytic RISC, miR-26A Nonendonucleolytic RISC
  miR-26A Endonucleolytic RISC = complex of TNRC6 (GW182), MOV10, miR-26A Endonucleolytic Minimal RISC
  TNRC6 (GW182) = any of TNRC6A, TNRC6B, TNRC6C
  miR-26A Endonucleolytic Minimal RISC = complex of AGO2, miR-26A
  miR-26A = any of MIR26A1, MIR26A2
  miR-26A Nonendonucleolytic RISC = complex of TNRC6 (GW182), MOV10, miR-26A Nonendonucleolytic Minimal RISC
  miR-26A Nonendonucleolytic Minimal RISC = complex of miR-26A, Nonendonucleolytic Argonaute
  Nonendonucleolytic Argonaute = any of AGO1, AGO3, AGO4
  miR-26B RISC = any of miR-26B Endonucleolytic RISC, miR-26B Nonendonucleolytic RISC
  miR-26B Endonucleolytic RISC = complex of TNRC6 (GW182), MOV10, miR-26B Endonucleolytic Minimal RISC
  miR-26B Endonucleolytic Minimal RISC = complex of AGO2, miR-26B (MIR26B)
  miR-26B Nonendonucleolytic RISC = complex of miR-26B Nonendonucleolytic Minimal RISC, TNRC6 (GW182), MOV10
  miR-26B Nonendonucleolytic Minimal RISC = complex of miR-26B (MIR26B), Nonendonucleolytic Argonaute
  GREB1 mRNA:miR-26 RISC = complex of GREB1 mRNA, miR-26 RISC
References, PMID: 24735615
Leads to: step 17, step 18, step 16

Reaction 16: KPNA2 translation is negatively regulated by miR-26A and B
Translation of KPNA2 is negatively regulated by binding of mIR-26A and mIR-26B to the 3' UTR.
Equation: KPNA2 mRNA [cytosol] => KPNA2 [nucleoplasm]
Negative regulators: KPNA2 mRNA:mIR-26 RISC [cytosol] (active unit: miR-26 RISC)
Where:
  KPNA2 mRNA:mIR-26 RISC = complex of miR-26 RISC, KPNA2 mRNA
References, PMID: 24735615

Reaction 17: CHD1 translation is negatively regulated by miR-26A and B
Translation of CHD1 is negatively regulated by binding of mIR-26A and mIR-26B to the 3'UTR. Estrogen-and MYC-dependent CHD1 expression contributes to the proliferative response to estrogen stimulation (Tan et al, 2014).
Equation: CHD1 mRNA [cytosol] => CHD1 [nucleoplasm]
Negative regulators: CHD1 mRNA:mIR-26 RISC [cytosol] (active unit: miR-26 RISC)
Where:
  CHD1 mRNA:mIR-26 RISC = complex of CHD1 mRNA, miR-26 RISC
References, PMID: 24735615

Reaction 18: GREB1 translation is negatively regulated by miR-26A and B
Translation of GREB1 mRNA is negatively regulated by direct binding of mIR-26A and mIR-26B to the 3' UTR. mIR-26 expression is itself negatively regulated in response to estrogen in a manner that depends on estrogen-stimulated MYC gene expression (Tan et al, 2014).
Equation: GREB1 mRNA [cytosol] => GREB1 [nucleoplasm]
Negative regulators: GREB1 mRNA:miR-26 RISC [cytosol] (active unit: miR-26 RISC)
References, PMID: 24735615

Reaction 19: GREB1 binds ESR1:ESTG and co-activators
In addition to being an estrogen-responsive target, GREB1 also interacts directly with ESR1 and functions as an coactivator at numerous estrogen-responsive promoters, as assessed in MCF7 cell lines, xenograft models and primary tumors (Mohammed et al, 2013). ESR1-binding coincides with ~95% of GREB1 binding events sites as assessed by ChIP-seq, and expression of up to half of ESR1- and estrogen-dependent genes is compromised when GREB1 expression is silenced, without affecting ESR1 binding. GREB1 may function to stabilize interactions with other coactivators such as EP300 and CREBBP (also known as p300 and CBP, respectively), as co-occupancy with these proteins is lost upon GREB1 silencing (Mohammed et al, 2013). GREB1 expression is high in ER+ cancers and is associated with positive prognosis (Mohammed et al, 2013; reviewed in Hodgkinson and Vanderhyden, 2014).
Equation: ESR1 dimer:ESTG + GREB1 + CREBBP + EP300 => GREB1:ESR1:ESTG:EP300:CREBBP
Takes place in: nucleoplasm
Where:
  GREB1:ESR1:ESTG:EP300:CREBBP = complex of ESR1 dimer:ESTG, GREB1, CREBBP, EP300
References, PMID: 24998469, 23403292

Reaction 20: Estrogen-responsive KDM4B gene expression
KDM4B regulates its own expression by interacting with the estrogen receptor to promote estrogen-dependent demethylation of its promoter. KDM4B also interacts with the transcriptional activator SMARCA4 to promote recruitment of RNA polymerase II (Kawazu et al, 2011; Gaughan et al, 2013).
Equation: KDM4B gene => KDM4B
Takes place in: nucleoplasm
Activators (+): KDM4B gene:nucleoplasm:ESR1:ESTG (active unit: ESR1 dimer:ESTG)
Where:
  KDM4B gene:nucleoplasm:ESR1:ESTG = complex of Nucleosome (Deacetylated), ESR1 dimer:ESTG, KDM4B gene
References, PMID: 23723241, 21445275

Reaction 21: Overexpressed HIST1H2AC and ESR1:ESTG bind MYC and BCL2 genes
HIST1H2AC (also known as H2ac) is a replicative histone H2A isoform that is overexpressed in breast cancer (Shann et al, 2008). HIST1H2AC and HIST1H2AA, unique among HIST1H2 family members, contains a HAR domain that in yeast has been shown mediate interaction with histone H3 and to regulate gene expression (Zheng et al, 2010). Estrogen-dependent recruitment of HIST1H2AC to target genes contributes to the proliferative response to estrogen, and siRNA depletion of HIST1H2AC abrogates expression of genes including MYC, CCND1 and BCL2, among others, and results in cell cycle arrest at G0/G1. By ChIP, both the estrogen receptor and HIST1H2AC are present at distal enhancer elements and in the 3' UTR of target genes upon estrogen stimulation, and the proteins physically interact both in vitro and in vivo. HIST1H2AC and ESR1 contribute to target gene activation by promoting the formation of long distance chromatin loops between disparate regulatory regions (Su et al, 2013). Overexpression of HIST1H2AC additionally decreases the levels of the repressive epigenetic modification H3K9me2 that is associated with estrogen-responsive signaling, and HIST1H2AC contributes to the recruitment of the histone demethylase KDM1A (Perillo et al, 2008; Su et al, 2014).
Equation: ESR1 dimer:ESTG + MYC gene, BCL2 gene: H3K9me2 nucleosome + 2 HIST1H2AC (H2AC6) => MYC gene, BLC2 gene:H3K9me2, HIST1H2AC nucleosome:ESR1:ESTG + 2 Histone H2A
Takes place in: nucleoplasm
Where:
  MYC gene, BCL2 gene: H3K9me2 nucleosome = complex of MYC gene, BCL2 gene, Nucleosome with H3K9me2
  MYC gene, BCL2 gene = any of BCL2 gene, MYC gene
  Nucleosome with H3K9me2 = complex of 2 HIST1H4 (H4C1), 2 Histone H2B, 2 Histone H2A, 2 Histone H3 dimethylated at lysine-9
  Histone H3 dimethylated at lysine-9 = any of Me2K10-HIST1H3A (H3C1), Me2K10-HIST2H3A (H3C15), Me2K-10-H3F3A (H3-3A)
  Me2K10-HIST1H3A (H3C1): with N6,N6-dimethyl-L-lysine at 10
  Me2K10-HIST2H3A (H3C15): with N6,N6-dimethyl-L-lysine at 10
  Me2K-10-H3F3A (H3-3A): with N6,N6-dimethyl-L-lysine at 10
  MYC gene, BLC2 gene:H3K9me2, HIST1H2AC nucleosome:ESR1:ESTG = complex of ESR1 dimer:ESTG, Nucleosome with H3K9me2 and HIST1H2AC:, MYC gene, BCL2 gene
  Nucleosome with H3K9me2 and HIST1H2AC: = complex of 2 HIST1H4 (H4C1), 2 Histone H2B, 2 HIST1H2AC (H2AC6), 2 Histone H3 dimethylated at lysine-9
References, PMID: 18187655, 24371278, 20498280, 18256232
Follows, from another pathway: ESR dimerizes (in ESR-mediated signaling)
Leads to: step 22

Reaction 22: KDM1A is recruited to MYC and BCL2 genes
Histone demethylase KDM1A (also known as LSD1) is recruited to estrogen-responsive promoters and enhancers in a manner that depends on the HAR domain of HIST1H2AC. KDM1A removes the repressive H3K9me2 epigenetic mark, and consistent with this, KDM1A knockdown leads to abrogated expression of BCL2 and MYC genes in response to estrogen stimulation (Perillo et al, 2008; Su et al, 2014; Wang et al, 2009; Wissmann et al, 2007)
Equation: MYC gene, BLC2 gene:H3K9me2, HIST1H2AC nucleosome:ESR1:ESTG + KDM1A => MYC gene, BCL2 gene: H3K9me2, HIST1H2AC nucleosome:ESR1:ESTG:KDM1A
Takes place in: nucleoplasm
Where:
  MYC gene, BCL2 gene: H3K9me2, HIST1H2AC nucleosome:ESR1:ESTG:KDM1A = complex of MYC gene, BLC2 gene:H3K9me2, HIST1H2AC nucleosome:ESR1:ESTG, KDM1A
References, PMID: 17277772, 19098913, 18187655, 24371278
Leads to: step 23

Reaction 23: KDM1A demethylates H3 on MYC and BCL genes in response to estrogen
KDM1A removes the H3K9me2 repressive epigenetic mark at estrogen-responsive enhancers, allowing transcriptional activation (Wang et al, 2009; Su et al, 2014).
Equation: MYC gene, BCL2 gene: H3K9me2, HIST1H2AC nucleosome:ESR1:ESTG:KDM1A => MYC gene, BCL2 gene:HIST1H2AC nucleosome:ESR1:ESTG + KDM1A
Takes place in: nucleoplasm
Catalysed by: MYC gene, BCL2 gene: H3K9me2, HIST1H2AC nucleosome:ESR1:ESTG:KDM1A, histone H3K9 demethylase activity (active unit: KDM1A) (EC 1.14.11.66, 1.14.11.65)
Where:
  MYC gene, BCL2 gene:HIST1H2AC nucleosome:ESR1:ESTG = complex of ESR1 dimer:ESTG, MYC gene, BCL2 gene, HIST1H2AC nucleosome
  HIST1H2AC nucleosome = complex of 2 HIST1H4 (H4C1), 2 Histone H2B, 2 HIST1H2AC (H2AC6), 2 Histone H3
References, PMID: 19098913, 24371278
Leads to: step 24

Reaction 24: EP300 is recruited to MYC and BCL2 genes
ESR1 and HIST1H2AC contribute to estrogen-responsive transcriptional activation at the BCL and MYC genes by promoting long-range chromatin loops between enhancer elements. This is accompanied by the recruitment of EP300 and RNA polymerase II (Su et al, 2014).
Equation: MYC gene, BCL2 gene:HIST1H2AC nucleosome:ESR1:ESTG + EP300 => MYC gene, BCL2 gene:HIST1H2AC nucleosome:ESR1:ESTG:EP300
Takes place in: nucleoplasm
Where:
  MYC gene, BCL2 gene:HIST1H2AC nucleosome:ESR1:ESTG:EP300 = complex of MYC gene, BCL2 gene:HIST1H2AC nucleosome:ESR1:ESTG, EP300
References, PMID: 24371278
Leads to: step 60, step 25

Reaction 25: Estrogen-responsive BCL2 gene expression
ESR1 and HIST1H2AC contribute to estrogen-responsive transcriptional activation at the BCL and MYC genes by promoting long-range chromatin loops between enhancer elements. This is accompanied by the recruitment of EP300 and RNA polymerase II (Su et al, 2014).
Equation: BCL2 gene [nucleoplasm] => BCL2 [mitochondrial outer membrane]
Activators (+): BLC2 gene:HIST1H2AC nucleosome:ESR1:ESTG:EP300 [nucleoplasm]
Where:
  BLC2 gene:HIST1H2AC nucleosome:ESR1:ESTG:EP300 = complex of ESR1 dimer:ESTG, BCL2 gene, HIST1H2AC nucleosome, EP300
References, PMID: 24371278

Reaction 26: ESR1:ESTG binds to proximal and distal regions of the CTSD promoter
Cathepsin D (CTSD) is an estrogen-responsive gene encoding a lysosomal protease with roles in cellular proliferation, apoptosis, cell migration and differentiation, among others (reviewed in Zaidi et al, 2008; Khalkhali-Ellis and Hendrix, 2015). Estrogen-dependence is conferred by the presence of non-canonical EREs in the proximal and distal promoter regions which are bound by ESR1 in a ligand-dependent manner (Augereau et al, 1994; Cavaillès et al, 1993; Wang et al, 1997; Wang et al, 1998; Xing and Archer, 1998; Shang et al, 2000; Wang et al, 2001; Bourdeau et al, 2004). Estrogen-stimulated transcriptional activation is facilitated by the formation of ESR1-dependent loops and by the cyclic recruitment of activators, coactivators, HATs and other components of the general transcriptional machinery (Shang et al, 2000; Bretschneider et al, 2008).
Equation: 2 ESR1 dimer:ESTG + CTSD gene => CTSD gene:ESR1:ESTG
Takes place in: nucleoplasm
Where:
  CTSD gene:ESR1:ESTG = complex of 2 ESR1 dimer:ESTG, CTSD gene
References, PMID: 11136970, 15001666, 25663755, 19383337, 8419924, 9731700, 9201922, 18762174, 7935485, 9611253
Follows, from another pathway: ESR dimerizes (in ESR-mediated signaling)
Leads to: step 27

Reaction 27: HATs and coactivators are recruited to the CTSD gene
Estrogen-stimulated expression of CTSD depends on the cyclic recruitment of DNA-binding and other transcriptional activators. Binding sites for the DNA-binding transcriptional activators SP1, USF1 and 2 have been identified in the proximal CTSD promoter (Xing and Archer, 1998; Wang et al, 1998; Krishnan et al, 1994; Wang et al, 2001; reviewed in Safe, 2000). Other early factors that contribute to estrogen-dependent CTSD expression include the co-activator NCOA3, EP300 and MED1, a component of the mediator complex. These factors contribute to the formation of transcriptionally active chromatin and to the recruitment of RNA polymerase II (Shang et al, 2000; Bretschneider et al, 2008). Note that although these factors are shown at the CTSD promoter simultaneously, they have not all been demonstrated to form part of a single complex on an individual CTSD promoter.
Equation: USF2 + SP1 + MED1 + USF1 + CTSD gene:ESR1:ESTG + NCOAs + EP300 => CTSD gene:ESR1:ESTG:SP1:USF1:USF2:NCOA:EP300:MED1
Takes place in: nucleoplasm
Where:
  NCOAs = any of NCOA3, NCOA1, NCOA2
  CTSD gene:ESR1:ESTG:SP1:USF1:USF2:NCOA:EP300:MED1 = complex of USF2, SP1, MED1, USF1, CTSD gene:ESR1:ESTG, NCOAs, EP300
References, PMID: 11165043, 11136970, 8195246, 11345900, 19383337, 9731700, 9611253
Leads to: step 28

Reaction 28: Estrogen-responsive CTSD expression
Cathepsin D (CTSD) is a lysosomal aspartyl protease that plays a role in the protein processing and degradation. In addition to its 'housekeeping' roles, CTSD controls the processing of proteins involved in cell cycle progression, differentiation, migration, immunology, neurogenesis, apoptosis and angiogenesis (reviewed in Zaidi et al, 2008; Khalkhali-Ellis and Hendrix, 2015). CTSD is overexpressed in many breast cancers and is implicated in tumor progression and metastasis (Fusek and Vetvicka, 2005). CTSD expression is constitutive in ESR1-negative cells, but estrogen-dependent in ESR1-positive cells (Liaudet-Coopman et al, 2006). Estrogen-responsiveness is conferred by imperfect EREs in both the proximal and the distal promoter and is facilitated by ESR1-dependent looping of the enhancer (Cavaillès et al, 1993; Augereau et al, 1994; Shang et al, 2004; Bourdeau et al, 2004; Bretschneider et al, 2008)
Equation: CTSD gene [nucleoplasm] => CTSD dimer [lysosomal lumen]
Activators (+): CTSD gene:ESR1:ESTG:SP1:USF1:USF2:NCOA:EP300:MED1 [nucleoplasm]
Where:
  CTSD dimer = complex of CTSD(169-412), CTSD(65-161)
References, PMID: 11136970, 15001666, 25663755, 19383337, 8419924, 16046058, 18762174, 7935485

Reaction 29: ESR1 binds to TGFA gene promoter
Hormone-activated estrogen receptor (ER) binds with high affinity to specific DNA sequences, estrogen response elements (EREs), found in the regulatory regions of estrogen-responsive genes (Klinge CM 2001). The majority of known estrogen responsive genes contain imperfect EREs that differ from the consensus ERE sequence, 5′-GGTCAnnnTGACC-3′, by one or more base pairs. The individual ERE sequences were found to differentially induce changes in ER conformation that may influence the recruitment of specific coactivator proteins (Wood JR et al. 2001). The promoter of the TGFA gene has two imperfect EREs between -252 to -200 and an additional upstream sequence between -623 and -549. These elements confer estrogen-responsiveness to the promoter and are bound by ESR1 as assessed by electrophoretic mobility shift assay (Vyhidal et al, 2000).
Equation: TGFA Gene + ESR1 dimer:estrogen => ESR1 dimer:estrogen:TGFA gene promoter
Takes place in: nucleoplasm
Where:
  ESR1 dimer:estrogen:TGFA gene promoter = complex of TGFA Gene, ESR1 dimer:estrogen
References, PMID: 10828826, 11435612, 11581164, 11452016
Leads to: step 34, step 30, step 32

Reaction 30: NCOA3 binds ESR1:estrogen:TFGA gene
X-ray crystallography studies illustrated that the ligand-bound ESR1 interacts with LXXLL motif-containing NCOA3 (SRC3) through the ligand-binding domain (LBD) at the C-terminus of ESR1, which also has a ligand-dependent transactivation function (known as AF-2) (Brzozowski et al. 1997). Cryoelectron microscopy (cryo-EM) determined the quaternary structure of an active complex of DNA-bound ESR1, steroid receptor coactivator 3 (SRC3 or NCOA3), and a secondary coactivator (p300/EP300). Structural models suggests the following assembly mechanism for the complex: each of the two ligand-bound ESR1 monomers independently recruits one NCOA3 protein via the transactivation domain of ESR1;the two NCOA3s in turn bind to different regions of one p300 protein through multiple contacts (Yi P et al. 2015).
Equation: 2 NCOA3 + ESR1 dimer:estrogen:TGFA gene promoter => ESR1:estrogen:ERE:SRC3
Takes place in: nucleoplasm
Where:
  ESR1:estrogen:ERE:SRC3 = complex of 2 NCOA3, ESR1 dimer:estrogen:TGFA gene promoter
References, PMID: 9338790, 25728767
Leads to: step 31

Reaction 31: NCOA3 recruits EP300 to ESR1:estrogen:TFGA gene:NCOA3
Cryoelectron microscopy (cryo-EM) determined the quaternary structure of an active complex of DNA-bound ESR1, steroid receptor coactivator 3 (SRC3 or NCOA3), and a secondary coactivator (p300/EP300). A structural model suggests the following assembly mechanism for the complex: each of the two ligand-bound ESR1 monomers independently recruits one NCOA3 protein via the transactivation domain of ESR1;the two NCOA3s in turn bind to different regions of one p300 protein through multiple contacts (Yi P et al. 2015).
Equation: ESR1:estrogen:ERE:SRC3 + EP300 => ESR1:estrogen:ERE:NCOA3:EP300
Takes place in: nucleoplasm
Where:
  ESR1:estrogen:ERE:NCOA3:EP300 = complex of ESR1:estrogen:ERE:SRC3, EP300
References, PMID: 25728767

Reaction 32: NCOA1 binds ESR1:estrogen:TGFA gene
NCOA1 is a nuclear receptor coactivator that is recruited to the TGFA promoter through direct interaction with ESR1 (Halachmi et al, 1994; Cavaillès et al, 1994; Harnstein et al, 2001). Although NCOA1 has intrinsic histone acetyltransferase activity, it plays a more predominant role in activating gene transcription through its ability to recruit EP300 to the promoter (Harnstein et al, 2001; reviewed in Arnal el al, 2017).
Equation: NCOA1 + ESR1 dimer:estrogen:TGFA gene promoter => ESR1 dimer:estrogen:TFGA gene:NCOA1
Takes place in: nucleoplasm
Where:
  ESR1 dimer:estrogen:TFGA gene:NCOA1 = complex of NCOA1, ESR1 dimer:estrogen:TGFA gene promoter
References, PMID: 8876171, 8197458, 7937828
Leads to: step 33

Reaction 33: NCOA1 recruits EP300 to TGFA promoter
Estrogen-dependent interaction between NCOA1 and EP300 recruits EP300 to the TGFA promoter (Halachmi et al, 1994; Cavaillès et al, 1994; Harnstein et al, 2001). NCOA1 and EP300 contribute to active chromatin structures through their coactivator and histone acetyltransferase activity (reviewed in Xu et al, 2007; Arnal et al, 2017).
Equation: ESR1 dimer:estrogen:TFGA gene:NCOA1 + EP300 => ESR1:estrogen:TFGA gene:NCOA1:EP300
Takes place in: nucleoplasm
Where:
  ESR1:estrogen:TFGA gene:NCOA1:EP300 = complex of ESR1 dimer:estrogen:TFGA gene:NCOA1, EP300
References, PMID: 28539435, 8197458, 8876171, 14631847, 7937828

Reaction 34: CITED1 and EP300 bind ESR1:estrogen:TGFA gene promoter
CITED1 and EP300 contribute to the estrogen-dependent expression of the TGFA gene. CITED1 (also known as CBP) interacts directly with ESR1 through the transcriptional activation AF2 domain and enhances its activity. The interaction between ESR1 and exogenous CITED1 also stabilizes the interaction with EP300 (Yahate et al, 2001).
Equation: CITED1 + ESR1 dimer:estrogen:TGFA gene promoter + EP300 => CITED1:EP300:ESR1:estrogen:TGFA gene promoter
Takes place in: nucleoplasm
Where:
  CITED1:EP300:ESR1:estrogen:TGFA gene promoter = complex of CITED1, ESR1 dimer:estrogen:TGFA gene promoter, EP300
References, PMID: 11581164
Leads to: step 35

Reaction 35: TGFA gene expression is stimulated by the CITED1:EP300:ESR1:estrogen
The TGFA gene encodes the precursor of the transforming growth factor alpha (TGF alpha). Binding of the CITED1 to the promoter of the TGFA gene in the estrogen:ESR1-dependent manner stimulates TGFA transcription in MCF-7 breast cancer cell line (Yahata T et al. 2001).
Equation: TGFA Gene [nucleoplasm] => TGFA(24-160) [endoplasmic reticulum membrane]
Activators (+): CITED1:EP300:ESR1:estrogen:TGFA gene promoter [nucleoplasm] | ESR1:estrogen:ERE:NCOA3:EP300 [nucleoplasm] | ESR1:estrogen:TFGA gene:NCOA1:EP300 [nucleoplasm]
References, PMID: 11581164

Reaction 36: ERBB4s80 forms a complex with estrogen receptor ESR1
ERBB4s80 forms a complex with activated estrogen receptor ESR1 in the nucleus and acts as a transcriptional co-factor for ESR1 (Zhu et al. 2006).
Equation: ESR1 dimer:ESTG + ERBB4s80 => ERBB4s80:ESR1:estrogen
Takes place in: nucleoplasm
Where:
  ERBB4s80 = any of ERBB4jmAcyt1s80 dimer, ERBB4jmAcyt2s80 dimer
  ERBB4jmAcyt1s80 dimer = complex of 2 p-Y1056,Y1188,Y1242-ERBB4-1(676-1308)
  p-Y1056,Y1188,Y1242-ERBB4-1(676-1308): with O4'-phospho-L-tyrosine at 1056, O4'-phospho-L-tyrosine at 1188, O4'-phospho-L-tyrosine at 1242
  ERBB4jmAcyt2s80 dimer = complex of 2 p-Y1172,Y1226-ERBB4-3(676-1292)
  p-Y1172,Y1226-ERBB4-3(676-1292): with O4'-phospho-L-tyrosine at 1172, O4'-phospho-L-tyrosine at 1226
  ERBB4s80:ESR1:estrogen = complex of ESR1 dimer:ESTG, ERBB4s80
References, PMID: 16912174
Follows, from another pathway: Translocation of ERBB4s80 to the nucleus (in Nuclear signaling by ERBB4); ESR dimerizes (in ESR-mediated signaling)
Leads to: step 39, step 37
Leads on, in another pathway, to: ERBB4s80:ESR1 binds ERBB4 gene promoter (in Nuclear signaling by ERBB4)

Reaction 37: ERBB4s80:ESR1 binds CXCL12 gene promoter
The complex of ERBB4s80 and activated estrogen receptor ESR1 binds estrogen response elements (EREs) in the promoter of the CXCL12 gene, encoding Stromal cell-derived factor 1 (Zhu et al. 2006).
Equation: CXCL12 gene + ERBB4s80:ESR1:estrogen => ERBB4s80:ESR1:estrogen:CXCL12 gene
Takes place in: nucleoplasm
Where:
  ERBB4s80:ESR1:estrogen:CXCL12 gene = complex of CXCL12 gene, ERBB4s80:ESR1:estrogen
References, PMID: 16912174
Leads to: step 38

Reaction 38: CXCL12 gene expression is stimulated by ERBB4s80:ESR1:estrogen
The complex of ERBB4s80 and activated estrogen receptor ESR1 promotes transcription of the CXCL12 gene, encoding Stromal cell-derived factor 1 (SDF1) (Zhu et al. 2006).
Equation: CXCL12 gene [nucleoplasm] => CXCL12(22-93) [extracellular region]
Activators (+): ERBB4s80:ESR1:estrogen:CXCL12 gene [nucleoplasm] (active unit: ERBB4s80:ESR1:estrogen)
References, PMID: 16912174

Reaction 39: ERBB4s80:ESR1 binds PGR gene promoter
The complex of ERBB4s80 and activated estrogen receptor ESR1 binds estrogen response elements (EREs) in the promoter of the PGR (NR3C3) gene, encoding Progesterone receptor (Zhu et al. 2006).
Equation: PGR gene + ERBB4s80:ESR1:estrogen => ERBB4s80:ESR1:estrogen:PGR gene
Takes place in: nucleoplasm
Where:
  ERBB4s80:ESR1:estrogen:PGR gene = complex of PGR gene, ERBB4s80:ESR1:estrogen
References, PMID: 16912174
Leads to: step 40

Reaction 40: PGR gene expression is stimulated by ERBB4s80:ESR1:estrogen
The complex of ERBB4s80 and activated estrogen receptor ESR1 promotes transcription of the PGR gene, encoding progesterone receptor (Zhu et al. 2006).
Equation: PGR gene => PGR
Takes place in: nucleoplasm
Activators (+): ERBB4s80:ESR1:estrogen:PGR gene (active unit: ERBB4s80:ESR1:estrogen)
References, PMID: 16912174

Reaction 41: FOXA1 and GATA3 bind to CCND1 promoter
Estrogen induces cellular proliferation by upregulating expression of critical cell cycle regulators that govern progression through G1, such as Myc and Cyclin D1 (reviewed in Butt et al, 2005). In the absence of estrogen, Cyclin D1 expression is inhibited, at least in part, by the binding of a transcriptional repressor complex YY1:HDAC1 to the promoter (Cicatiello et al, 2004). Estrogen-stimulated induction of target gene expression appears in many cases to be primed by the binding of 'pioneer' transcription factors, such as FOXA and GATA family proteins (Carroll et al, 2005; Laganière et al, 2005; Eeckhoute et al, 2006; Hurtado et al, 2011; Kong et al, 2011; Theodorou et al, 2013; Swinstead et al, 2016; reviewed in Zaret and Carroll, 2011; Augello et al, 2011; Fiorito et al, 2013; Wilson and Giguere, 2008). FOXA factors have a winged helix structure that is thought to bind to closed chromatin structures in a manner analogous to linker histones, displacing linker histones and rendering the DNA more accessible to other transcription factors (reviewed in Zaret and Carroll, 2011). FOXA binding sites tend to be enriched at enhancer elements, characterized by H3K4 mono- and dimethylation, and expression of the histone demethylase KDM1A abrogates FOXA recruitment (Lupien et al, 2008). An enhancer element has been defined downstream of the CCND1 gene that mediates the binding of both the pioneer factor FOXA1 and estrogen-responsive ESR1 (Eeckhoute et al, 2006).
Equation: FOXA1 + CCND1 gene:H3K4me2 nucleosome:YY1:HDAC1 + GATA3 => YY1 + CCND1 gene:H3K4me2 nucleosome:FOXA1:GATA3 + HDAC1
Takes place in: nucleoplasm
Where:
  CCND1 gene:H3K4me2 nucleosome:YY1:HDAC1 = complex of CCND1 gene, YY1, Nucleosome with H3K4me2, HDAC1
  Nucleosome with H3K4me2 = complex of 2 HIST1H4 (H4C1), 2 Histone H3 (H3K4me2), 2 Histone H2B, 2 Histone H2A
  Histone H3 (H3K4me2) = any of Me2K5-H3F3A (H3-3A), Me2K5-HIST1H3A (H3C1), Me2K5-HIST2H3A (H3C15)
  Me2K5-H3F3A (H3-3A): with N6,N6-dimethyl-L-lysine at 5
  Me2K5-HIST1H3A (H3C1): with N6,N6-dimethyl-L-lysine at 5
  Me2K5-HIST2H3A (H3C15): with N6,N6-dimethyl-L-lysine at 5
  CCND1 gene:H3K4me2 nucleosome:FOXA1:GATA3 = complex of FOXA1, CCND1 gene, Nucleosome with H3K4me2, GATA3
References, PMID: 16087863, 23192763, 27062924, 18358809, 21151129, 21934649, 16113099, 16980581, 22056668, 18533032, 16009131, 21878914, 23172872, 15282324
Leads to: step 42